TNFRSF17: pathway-derived functional interactions
Reactome functional interaction network. Organism: Homo sapiens.

TNFRSF17 is acted on by [expression control] IRF4, NFKB1, STAT3.
TNFRSF17 is functionally linked, without direction, to [predicted, same complex] TRAF3.
TNFRSF17 is functionally linked, without direction, to [same complex, shared input] TNFSF13, TNFSF13B.
TNFRSF17 is functionally linked, without direction, to [same complex] TRAF6.